Reaction: H2O + 2,3-Dihydro-2,3-dihydroxybenzoyl-CoA <-> Formate + 3,4-Dehydroadipyl-CoA semialdehyde (SABIO-RK)

Azoarcus evansii: benzoyl-CoA-dihydrodiol lyase (EC 4.1.2.44), boxC (Q84HH6). Source: Aerobic benzoyl-CoA catabolic pathway in Azoarcus evansii: studies on the non-oxygenolytic ring cleavage enzyme (PMID 15916608).
  H2O + 2,3-Dihydro-2,3-dihydroxybenzoyl-CoA => Formate + 3,4-Dehydroadipyl-CoA semialdehyde; recombinant; pH 9, 22 °C; concentration(unknown compound) 1.7e-07 M, kcat/Km(2,3-Dihydro-2,3-dihydroxybenzoyl-CoA) 1.18e+06 M^-1 s^-1, concentration(2,3-Dihydro-2,3-dihydroxybenzoyl-CoA) 0 to 0.0002 M, Km(2,3-Dihydro-2,3-dihydroxybenzoyl-CoA) 1.7e-05 ± 2e-06 M, kcat 20 s^-1, Vmax 8.167e-05 ± 8.333e-06 mol s^-1 g^-1